MARS2 (Homo sapiens): relations recorded in HumanCyc
These relations were computed from reaction records, so a cited paper may support only one of the underlying steps.

MARS2 catalyses a step that follows the step catalysed by BHMT [PMID 8798461]; BHMT2 [PMID 18230605]; KYAT1; METAP1 [PMID 16274222]; METAP2 [PMID 8858118]; MOCS1; MTR [PMID 2407589, 9013615]; SLC6A18 [PMID 19478081]; TYW1.
MARS2 catalyses a step that precedes the step catalysed by AK1; AK2; AK3 [PMID 218813, 15274629]; AK4; AK5 [PMID 10215863]; AK7; AK8; AMPD1; AMPD2 [PMID 7646062, 15646034]; AMPD3; NT5C1A [PMID 8967393, 11133996]; NT5C1B; NT5C2; NT5C3A; NT5E.